Peroxisomal membrane protein

Organism: Homo sapiens

Transport
Pristanoyl-CoA: Cytoplasm => Peroxisome; transporter in Peroxisome Membrane
Propionylcarnitine: Peroxisome => Cytosol; transporter in Peroxisome Membrane
L-Acetylcarnitine: Peroxisome => Cytosol; transporter in Peroxisome Membrane
4,8 Dimethylnonanoyl carnitine: Peroxisome => Cytosol; transporter in Peroxisome Membrane

Subunits
Peroxisomal membrane protein PEX13 (PEX13, UniProt Q92968)
Peroxisomal membrane protein PEX14 (PEX14, UniProt O75381)